Mitf: innate immunity interactions
Curated in InnateDB. Organism: Mus musculus.

- Mitf physically interacts with Ctnnb1 (physical interaction). two hybrid, PMID 17000761; gst pull down, PMID 17000761; anti tag coimmunoprecipitation, kidney cell line, PMID 17000761